Lignin (cpd12745) in ModelSEED biochemistry

KEGG C05615

Formed in:
- Coniferol <=> Lignin (rxn31237, EC 1.11.1.7)
- Sinapyl alcohol <=> Lignin (rxn31247, EC 1.11.1.7)
- p-Coumaryl alcohol <=> Lignin (rxn31249, EC 1.11.1.7)
- 1.851 Coniferol + 1.587 Sinapyl alcohol + 2.221 p-Coumaryl alcohol <=> Lignin (rxn31595)